# Clozapine Drug Metabolism Action Pathway (PW144489)

Organism: Homo sapiens
Category: Drug Action

## Compounds and other labels in the diagram
Clozapine